7-cyano-7-deazaguanine biosynthesis in Agrobacterium fabrum (strain C58 / ATCC 33970) (Agrobacterium tumefaciens (strain C58))

Class: Purine metabolism

Member: 7-cyano-7-deazaguanine synthase, gene queC (Atu3346), UniProt Q8UAM7, EC 6.3.4.20
  7-carboxy-7-carbaguanine + NH4(+) + 2 ATP => 7-cyano-7-carbaguanine + 2 AMP + 2 diphosphate + 2 H(+) [RHEA:27982]
  7-carboxy-7-carbaguanine + ATP + H(+) => 7-carboxyadenylyl-7-carbaguanine + diphosphate [RHEA:85175]
  7-carboxyadenylyl-7-carbaguanine + NH4(+) => 7-amido-7-carbaguanine + AMP + 2 H(+) [RHEA:85179]
  7-amido-7-carbaguanine + ATP => 7-iminomethyladenylyl-7-carbaguanine + diphosphate [RHEA:85183]
  7-iminomethyladenylyl-7-carbaguanine => 7-cyano-7-carbaguanine + AMP + H(+) [RHEA:85187]
  Cofactors: Zn(2+)
  Evidence for the pathway: by sequence model
Member: 7-carboxy-7-deazaguanine synthase, gene queE (Atu3344), UniProt A9CF16, EC 4.3.99.3
  6-carboxy-5,6,7,8-tetrahydropterin + H(+) = 7-carboxy-7-carbaguanine + NH4(+) [RHEA:27974]
  Cofactors: [4Fe-4S] cluster, S-adenosyl-L-methionine, Mg(2+)
  Evidence for the pathway: by sequence model
